EC 1.13.11.56, 1,2-dihydroxynaphthalene dioxygenase (SABIO-RK enzyme)
Other names: naphthalene-1,2-diol:oxygen oxidoreductase; 1,2-DHN dioxygenase; DHNDO; 1,2-dihydroxynaphthalene oxygenase; 1,2-dihydroxynaphthalene:oxygen oxidoreductase
Class: Oxidoreductases > Acting on single donors with incorporation of molecular oxygen > With incorporation of two atoms of oxygen

Reactions measured:
- O2 + Naphthalene-1,2-diol <-> 2-Hydroxychromene-2-carboxylate